hispidin
Homo sapiens, Comparative Toxicogenomics Database, MeSH C007946

Effects on cell and tissue processes:
- hispidin inhibits the reaction [Acrylamide results in increased detection of oxidative stress], in Caco-2 Cells (PMID 24877638)
